Reaction: diphosphate + cyclohexane-1-carbonyl-CoA + AMP = ATP + CoA + cyclohexane-1-carboxylate
Mass and charge balanced.
Compounds:
- diphosphate (MNXM11; chebi:33019), HO7P2, charge -3, SMILES [H]OP(=O)([O-])OP(=O)([O-])[O-]
- cyclohexane-1-carbonyl-CoA (MNXM5111; chebi:76271), C28H42N7O17P3S, charge -4, SMILES CC(C)(COP(=O)([O-])OP(=O)([O-])OC[C@H]1O[C@@H](N2C=NC3=C2N=CN=C3N)[C@H](O)[C@@H]1OP(=O)([O-])[O-])[C@@H](O)C(=O)NCCC(=O)NCCSC(=O)C1CCCCC1
- AMP (MNXM728294; chebi:456215), C10H12N5O7P, charge -2, SMILES NC1=NC=NC2=C1N=CN2[C@@H]1O[C@H](COP(=O)([O-])[O-])[C@@H](O)[C@H]1O
- ATP (MNXM3; chebi:30616), C10H12N5O13P3, charge -4, SMILES NC1=NC=NC2=C1N=CN2[C@@H]1O[C@H](COP(=O)([O-])OP(=O)([O-])OP(=O)([O-])[O-])[C@@H](O)[C@H]1O
- CoA (MNXM727276; chebi:57287), C21H32N7O16P3S, charge -4, SMILES CC(C)(COP(=O)([O-])OP(=O)([O-])OC[C@H]1O[C@@H](N2C=NC3=C2N=CN=C3N)[C@H](O)[C@@H]1OP(=O)([O-])[O-])[C@@H](O)C(=O)NCCC(=O)NCCS
- cyclohexane-1-carboxylate (MNXM8476; chebi:27804), C7H11O2, charge -1, SMILES O=C([O-])C1CCCCC1

The same reaction in each source database:
- KEGG: Cyclohexane-1-carboxylate + CoA + ATP <=> Cyclohexane-1-carbonyl-CoA + AMP + Diphosphate
- ModelSEED: ATP + CoA + Hexahydrobenzoic acid = PPi + AMP + H+ + Cyclohexane-1-carboxyl-CoA

Names: R05620
EC numbers: 6.2.1.-
Source identifiers: KEGG R05620, ModelSEED rxn03896
MetaNetX MNXR109718
